Automatic matches of the figure's words to Homo sapiens gene names (unchecked): CREM, MED1, AP1S1, AP4M1, LAP, UBC, USP22, UBA2, MYC, MCOLN1, SCARB2, RNASEL, SORT1, APC, CDC20, CDC25B, CDC25C, CDC25A, UBE2J1, UBE2W, UBE2C, UBE2A, UBE2J2, UBE2L6, CDK1, CDH1, CDK2, CDC6, CCNB2, FBXO2, SOCS1

Caption: USP22-pivot gene-module-pathway network suggesting USP22 could affect multiple pathways by up-regulating UBC. (A) USP22 regulates the modules by regulating pivot genes in the development of LUAD. (B) Knocking down USP22 up-regulate UBC to result in affecting lysosome pathway. (C) Knocking down USP22 up-regulates UBC to affect cell cycle pathway. (D) Knocking down USP22 could up-regulate UBC to affect the proteolysis pathway mediated by ubiquitin. Blue indicates down-regulated expression, while red indicates up-regulated expression.
Paper: USP22 promotes development of lung adenocarcinoma through ubiquitination and immunosuppression. Bing Han, et al. Aging (Albany NY). 2020 Apr 30;12(8):6990-7005. PMC7202522, F5
Pathway figure: USP22-pivot gene-module-pathway network suggesting USP22 could affect multiple pathways by up-regulating UBC
